Automatic matches of the figure's words to Homo sapiens gene names (unchecked): BAP1, NGF, BDNF, EGF, EGFR, GRB2, SRF, FLNA, JUN, TNF, TRAF2, FAS, DAXX, MAX, CD14, TRAF6, ECSIT

Caption: Synopsis of significant mitogen-activated protein kinase (MAPK) signaling pathway in the dentate gyrus (DG) of mice exposed to MPTP according to the Kyoto Encyclopedia of Genes and Genomes (KEGG) analysis. Notably, MPTP intoxication was associated with decreased expression of genes (blue) involved in transcription [FBJ murine osteosarcoma viral oncogene homolog (Fos), and nuclear receptor subfamily 4, group A, member 1 (Nr4a1)] and MAPK phosphatase activity [dual specificity phosphatase 1 (Dusp1) and Dual specificity phosphatase 6 (Dusp6)].
Paper: Transcriptome profiling of the subventricular zone and dentate gyrus in an animal model of Parkinson's disease. Xin-Jie Bao, et al. Int J Mol Med. 2017 Sep;40(3):771-783. PMC5547956, Figure 7
Pathway figure: Synopsis of significant mitogen-activated protein kinase (MAPK) signaling pathway in the dentate gyrus (DG) of mice exposed to MPTP according to the Kyoto Encyclopedia of Genes and Genomes (KEGG) analysis
